Pathway: putrescine biosynthesis via agmatine pathway
Organism: Listeria monocytogenes serovar 1/2a (strain ATCC BAA-679 / EGD-e)

Class: Amine and polyamine biosynthesis

Sub-pathway: putrescine from N-carbamoylputrescine (transferase route)
Step 1 of 1: Putrescine carbamoyltransferase, gene ptcA (lmo0036), UniProt Q8YAS7, EC 2.1.3.6
  carbamoyl phosphate + putrescine = N-carbamoylputrescine + phosphate + H(+) [RHEA:21936]
  Location: Cytoplasm
  Function: Catalyzes the phosphorolysis of N-carbamoylputrescine to form carbamoyl phosphate and putrescine. Is involved in the degradation pathway of the polyamine agmatine.
  Evidence for the pathway: by sequence model
